Pathway figure: Pro-fibrotic roles of the GSK-3B signaling network in fibrosis
Paper: Glycogen synthase kinase-3β: a promising candidate in the fight against fibrosis. Hanxue Zheng, et al. Theranostics. 2020;10(25):11737-11753. PMC7545984, F2
Possible Homo sapiens genes, matched automatically to the figure's text: ARRB2, CTNNB1, FN1

Caption: Pro-fibrotic roles of the GSK-3β signaling network in fibrosis. The AKT signaling phosphorylates GSK-3β at Ser9, which leads to its inactivation. Arrb2 knockout attenuates fibrosis through decreasing (by increased phosphorylation) GSK-3β activity. GSK-3β phosphorylates MAPK kinases, including p38, ERK, and JNK, which are implicated in fibrogenesis. Inhibition of the GSK-3β signaling pathway enhances the Nrf2 level in the nucleus. GSK-3β regulates the nuclear translocation of NF-κB to promote or inhibit its activity. Moreover, GSK-3β inhibition increases the phosphorylation of CREB at Ser133. ROS, reactive oxygen species; Akt, protein kinase B; Arrb2, β-arrestin 2; GSK-3β, glycogen synthase kinase-3β; ERK, extracellular regulated protein kinase; JNK, c-Jun N-terminal kinase; NF-κB, nuclear factor-kappaB; Nrf2, nuclear factor erythroid 2-related factor 2; GSK-3β, glycogen synthase kinase-3β; CREB, cAMP response element-binding protein; P, phosphorylation; α-SMA, α-smooth muscle actin; COLI, collagen I; FN, fibronectin.
